SPIKE map: Autophagy (part 2 of 2)

Organism: Homo sapiens

Autophagy is a highly conserved process by which intracellular contents are engulfed and self-consumed by de-novo formed autophagosomes. These double- or multi-membrane enclosed vesicles, formed de novo, surround portions of cytosol, including organelles such as mitochondria and endoplasmic reticulum (ER). The mature autophagosome eventually fuses with the lysosome, forming an autolysosome, in which its contents are degraded by lysosomal enzymes. Autophagy is a mechanism by which the cell recycles cellular building blocks and nutrients, scavenges damaged organelles and aggregated, misfolded proteins, and disposes of intracellular pathogens. As such, the autophagic process plays a critical role in maintaining cellular homeostasis, and especially contributes to cell survival during times of stress. Autophagy is often observed during programmed cell death, where it may serve to either prevent further damage and counter the death stimulus, or may actually facilitate cell death by excessive self-consumption. At the molecular level, a group of Atg genes, originally identified in yeast, mediate the induction, nucleation, and elongation of the autophagosome membrane. Several signaling pathways, including those that sense growth factors, nutrient and energy availability, converge on the mTOR kinase, a central regulator of autophagy induction.

78. Regulation_of_FKBP8_on_MTOR_using_Physical Interaction (conformational transition): NonActive_MTOR => Active_MTOR
   inhibitor: Active_FKBP8
79. Regulation_of_hVps34 Complex I_on_phosphatidylinositol 3-phosphate_using_Phosphorylation (phosphorylation): phosphatidylinositol 3-phosphate => phosphatidylinositol 3-phosphate
   catalyst: Active_Vps34Class III  PI3K complex
80. Regulation_of_hVps34 Complex II_on_phosphatidylinositol 3-phosphate_using_Phosphorylation (phosphorylation): phosphatidylinositol 3-phosphate => phosphatidylinositol 3-phosphate
   catalyst: Active_Vps34 Class III PI3K complex with UVRAG
81. Regulation_of_phosphatidylinositol 3-phosphate_on_Autophagosome_using_Physical Interaction (conformational transition): Autophagosome => Autophagosome
   catalyst: phosphatidylinositol 3-phosphate
82. Regulation_of_MTMR3_on_phosphatidylinositol 3-phosphate_using_Dephosphorylation (dephosphorylation): phosphatidylinositol 3-phosphate => phosphatidylinositol 3-phosphate
   inhibitor: Active_MTMR3
83. Regulation_of_hVPs34 Complex III_on_phosphatidylinositol 3-phosphate_using_Phosphorylation (phosphorylation): phosphatidylinositol 3-phosphate => phosphatidylinositol 3-phosphate
   catalyst: Active_vVps34 Class III PI3K complex with Rubicon
84. Regulation_of_MTMR14_on_phosphatidylinositol 3-phosphate_using_Dephosphorylation (dephosphorylation): phosphatidylinositol 3-phosphate => phosphatidylinositol 3-phosphate
   inhibitor: Active_MTMR14
85. Regulation_of_ULK complex_on_hVps34 Complex I_using_Indirect: NonActive_Vps34Class III  PI3K complex => Active_Vps34Class III  PI3K complex
   catalyst: Active_ULK_complex
86. Regulation_of_KIAA0226_on_BECN1_using_Physical Interaction (conformational transition): NonActive_BECN1 => Active_BECN1
   inhibitor: Active_KIAA0226
87. Regulation_of_Ca/CaM_on_CAMKK2_using_Physical Interaction (conformational transition): NonActive_CAMKK2 => Active_CAMKK2
   catalyst: Active_Calcium-Calmodulin complex
88. Regulation_of_AMPK_on_RPTOR_using_Phosphorylation (phosphorylation): NonActive_RPTOR => Active_RPTOR
   inhibitor: Active_5'-AMP-activated protein kinase
89. Regulation_of_DAPK1_on_DAPK3_using_Phosphorylation (phosphorylation): NonActive_DAPK3 => Active_DAPK3
   catalyst: Active_DAPK1
90. Regulation_of_BNIP3_on_BCL2_using_Physical Interaction (conformational transition): NonActive_BCL2 => Active_BCL2
   inhibitor: Active_BNIP3
91. Regulation_of_BNIP3_on_BCL2L1_using_Physical Interaction (conformational transition): NonActive_BCL2L1 => Active_BCL2L1
   inhibitor: Active_BNIP3
92. Regulation_of_ATG4B_on_MAP1LC3B_using_Proteolytic Processing (degradation): NonActive_MAP1LC3B => Active_MAP1LC3B
   catalyst: Active_ATG4B
93. Regulation_of_ATG4B_on_LC3-PE_using_Proteolytic Processing (degradation): NonActive_LC3 (Atg8/MAP1LC3B) -PE conjugation => Active_LC3 (Atg8/MAP1LC3B) -PE conjugation
   inhibitor: Active_ATG4B
94. Regulation_of_BCL2L1_on_BECN1_using_Physical Interaction (conformational transition): NonActive_BECN1 => Active_BECN1
   inhibitor: Active_BCL2L1
95. Regulation_of_PIK3R4_on_PIK3C3_using_Physical Interaction (conformational transition): NonActive_PIK3C3 => Active_PIK3C3
   catalyst: Active_PIK3R4
96. Regulation_of_UVRAG_on_SH3GLB1_using_Physical Interaction (conformational transition): NonActive_SH3GLB1 => Active_SH3GLB1
   catalyst: Active_UVRAG
97. Regulation_of_SH3GLB1_on_PIK3C3_using_Indirect: NonActive_PIK3C3 => Active_PIK3C3
   catalyst: Active_SH3GLB1
98. Regulation_of_ROS/RNS_on_HMGB1_using_Indirect: NonActive_HMGB1 => Active_HMGB1
   catalyst: Reactive Oxygen/Nitrogen Species/
99. Regulation_of_CDK1_on_PIK3C3_using_Phosphorylation (phosphorylation): NonActive_PIK3C3 => Active_PIK3C3
   inhibitor: Active_CDK1
100. Regulation_of_MCL1_on_BECN1_using_Physical Interaction (conformational transition): NonActive_BECN1 => Active_BECN1
   inhibitor: Active_MCL1
101. Regulation_of_CDK5_on_PIK3C3_using_Phosphorylation (phosphorylation): NonActive_PIK3C3 => Active_PIK3C3
   inhibitor: Active_CDK5
102. Regulation_of_ATG9A_on_Autophagosome_using_Other: Autophagosome => Autophagosome
   catalyst: Active_ATG9A
103. Regulation_of_TNFAIP3_on_BECN1_using_Deubiqitination: NonActive_BECN1 => Active_BECN1
   inhibitor: Active_TNFAIP3
104. Regulation_of_TRAF6_on_BECN1_using_Polyubiquitination: NonActive_BECN1 => Active_BECN1
   catalyst: Active_TRAF6
105. Regulation_of_DAPK3_on_DAPK3_using_Phosphorylation (phosphorylation): NonActive_DAPK3 => Active_DAPK3
   catalyst: Active_DAPK3
106. Regulation_of_MTOR_on_DAP_using_Phosphorylation (phosphorylation): NonActive_DAP => Active_DAP
   catalyst: Active_MTOR
107. Regulation_of_DAP_on_Autophagosome_using_Indirect: Autophagosome => Autophagosome
   inhibitor: Active_DAP
108. Regulation_of_ROS/RNS_on_ATM_using_Indirect: NonActive_ATM => Active_ATM
   catalyst: Reactive Oxygen/Nitrogen Species/
109. Regulation_of_MTOR_on_MTOR_using_Phosphorylation (phosphorylation): NonActive_MTOR => Active_MTOR
   catalyst: Active_MTOR
110. Regulation_of_CFLAR_on_ATG3_using_Physical Interaction (conformational transition): NonActive_ATG3 => Active_ATG3
   inhibitor: Active_CFLAR
111. Regulation_of_hVps34 Complex II_on_ATG9A_using_Other: NonActive_ATG9A => Active_ATG9A
   catalyst: Active_Vps34 Class III PI3K complex with UVRAG
112. Regulation_of_myosin II_on_ATG9A_using_Other: NonActive_ATG9A => Active_ATG9A
   catalyst: Active_myosin II
113. Regulation_of_DYNLL1_on_AMBRA1_using_Physical Interaction (conformational transition): NonActive_AMBRA1 => Active_AMBRA1
   inhibitor: Active_DYNLL1
114. Regulation_of_ULK1_on_AMBRA1_using_Phosphorylation (phosphorylation): NonActive_AMBRA1 => Active_AMBRA1
   catalyst: Active_ULK1
115. Regulation_of_ATM_on_STK11_using_Phosphorylation (phosphorylation): NonActive_STK11 => Active_STK11
   catalyst: Active_ATM
116. Regulation_of_mTORC1_on_Autophagy_using_Indirect: macroautophagy => macroautophagy
   inhibitor: Active_mTOR complex1
117. Regulation_of_ULK1_on_DAPK3_using_Physical Interaction (conformational transition): NonActive_DAPK3 => Active_DAPK3
   catalyst: Active_ULK1
118. Regulation_of_MAPK1_on_DAPK1_using_Phosphorylation (phosphorylation): NonActive_DAPK1 => Active_DAPK1
   catalyst: Active_MAPK1
119. Regulation_of_MAPK3_on_DAPK1_using_Phosphorylation (phosphorylation): NonActive_DAPK1 => Active_DAPK1
   catalyst: Active_MAPK3
120. Regulation_of_MAPK4_on_DAPK1_using_Phosphorylation (phosphorylation): NonActive_DAPK1 => Active_DAPK1
   catalyst: Active_MAPK4
121. Regulation_of_MAPK6_on_DAPK1_using_Phosphorylation (phosphorylation): NonActive_DAPK1 => Active_DAPK1
   catalyst: Active_MAPK6
122. Regulation_of_MAPK7_on_DAPK1_using_Phosphorylation (phosphorylation): NonActive_DAPK1 => Active_DAPK1
   catalyst: Active_MAPK7
123. Regulation_of_DAPK1_on_MAPK1_using_Physical Interaction (conformational transition): NonActive_MAPK1 => Active_MAPK1
   inhibitor: Active_DAPK1
124. Regulation_of_DAPK1_on_MAPK3_using_Physical Interaction (conformational transition): NonActive_MAPK3 => Active_MAPK3
   inhibitor: Active_DAPK1
125. Regulation_of_DAPK1_on_MAPK4_using_Physical Interaction (conformational transition): NonActive_MAPK4 => Active_MAPK4
   inhibitor: Active_DAPK1
126. Regulation_of_DAPK1_on_MAPK6_using_Physical Interaction (conformational transition): NonActive_MAPK6 => Active_MAPK6
   inhibitor: Active_DAPK1
127. Regulation_of_DAPK1_on_MAPK7_using_Physical Interaction (conformational transition): NonActive_MAPK7 => Active_MAPK7
   inhibitor: Active_DAPK1
128. Regulation_of_MAPK1_on_TSC2_using_Phosphorylation (phosphorylation): NonActive_TSC2 => Active_TSC2
   inhibitor: Active_MAPK1
129. Regulation_of_MAPK3_on_TSC2_using_Phosphorylation (phosphorylation): NonActive_TSC2 => Active_TSC2
   inhibitor: Active_MAPK3
130. Regulation_of_MAPK4_on_TSC2_using_Phosphorylation (phosphorylation): NonActive_TSC2 => Active_TSC2
   inhibitor: Active_MAPK4
131. Regulation_of_MAPK6_on_TSC2_using_Phosphorylation (phosphorylation): NonActive_TSC2 => Active_TSC2
   inhibitor: Active_MAPK6
132. Regulation_of_MAPK7_on_TSC2_using_Phosphorylation (phosphorylation): NonActive_TSC2 => Active_TSC2
   inhibitor: Active_MAPK7
133. Regulation_of_nutrient deprivation_on_RRAGC_using_Indirect: NonActive_RRAGC => Active_RRAGC
   inhibitor: nutrient deprivation
134. Regulation_of_nutrient deprivation_on_RRAGA_using_Indirect: NonActive_RRAGA => Active_RRAGA
   inhibitor: nutrient deprivation
135. Regulation_of_nutrient deprivation_on_RRAGD_using_Indirect: NonActive_RRAGD => Active_RRAGD
   inhibitor: nutrient deprivation
136. Regulation_of_nutrient deprivation_on_RRAGB_using_Indirect: NonActive_RRAGB => Active_RRAGB
   inhibitor: nutrient deprivation
137. Regulation_of_Amino acids_on_RRAGC_using_Indirect: NonActive_RRAGC => Active_RRAGC
   catalyst: Amino acids
138. Regulation_of_Amino acids_on_RRAGA_using_Indirect: NonActive_RRAGA => Active_RRAGA
   catalyst: Amino acids
139. Regulation_of_Amino acids_on_RRAGD_using_Indirect: NonActive_RRAGD => Active_RRAGD
   catalyst: Amino acids
140. Regulation_of_Amino acids_on_RRAGB_using_Indirect: NonActive_RRAGB => Active_RRAGB
   catalyst: Amino acids
141. Regulation_of_RRAGC_on_MTOR_using_Physical Interaction (conformational transition): NonActive_MTOR => Active_MTOR
   catalyst: Active_RRAGC
142. Regulation_of_RRAGA_on_MTOR_using_Physical Interaction (conformational transition): NonActive_MTOR => Active_MTOR
   catalyst: Active_RRAGA
143. Regulation_of_RRAGD_on_MTOR_using_Physical Interaction (conformational transition): NonActive_MTOR => Active_MTOR
   catalyst: Active_RRAGD
144. Regulation_of_RRAGB_on_MTOR_using_Physical Interaction (conformational transition): NonActive_MTOR => Active_MTOR
   catalyst: Active_RRAGB
145. Regulation_of_HRAS_on_RAF1_using_Physical Interaction (conformational transition): NonActive_RAF1 => Active_RAF1
   catalyst: Active_HRAS
146. Regulation_of_NRAS_on_RAF1_using_Physical Interaction (conformational transition): NonActive_RAF1 => Active_RAF1
   catalyst: Active_NRAS
147. Regulation_of_KRAS_on_RAF1_using_Physical Interaction (conformational transition): NonActive_RAF1 => Active_RAF1
   catalyst: Active_KRAS
148. Regulation_of_CAPN1_on_ATG5_using_Proteolytic Processing (degradation): NonActive_ATG5 => Active_ATG5
   catalyst: Active_CAPN1
149. Regulation_of_CAPNS1_on_ATG5_using_Proteolytic Processing (degradation): NonActive_ATG5 => Active_ATG5
   catalyst: Active_CAPNS1
150. Regulation_of_CAPN2_on_ATG5_using_Proteolytic Processing (degradation): NonActive_ATG5 => Active_ATG5
   catalyst: Active_CAPN2
151. Regulation_of_CAPN3_on_ATG5_using_Proteolytic Processing (degradation): NonActive_ATG5 => Active_ATG5
   catalyst: Active_CAPN3
152. Regulation_of_CAPN5_on_ATG5_using_Proteolytic Processing (degradation): NonActive_ATG5 => Active_ATG5
   catalyst: Active_CAPN5
153. Regulation_of_CAPN6_on_ATG5_using_Proteolytic Processing (degradation): NonActive_ATG5 => Active_ATG5
   catalyst: Active_CAPN6
154. Regulation_of_CAPN7_on_ATG5_using_Proteolytic Processing (degradation): NonActive_ATG5 => Active_ATG5
   catalyst: Active_CAPN7
155. Regulation_of_CAPN8_on_ATG5_using_Proteolytic Processing (degradation): NonActive_ATG5 => Active_ATG5
   catalyst: Active_CAPN8
156. Regulation_of_CAPN9_on_ATG5_using_Proteolytic Processing (degradation): NonActive_ATG5 => Active_ATG5
   catalyst: Active_CAPN9
157. Regulation_of_CAPN10_on_ATG5_using_Proteolytic Processing (degradation): NonActive_ATG5 => Active_ATG5
   catalyst: Active_CAPN10
158. Regulation_of_CAPN11_on_ATG5_using_Proteolytic Processing (degradation): NonActive_ATG5 => Active_ATG5
   catalyst: Active_CAPN11
159. Regulation_of_CAPN12_on_ATG5_using_Proteolytic Processing (degradation): NonActive_ATG5 => Active_ATG5
   catalyst: Active_CAPN12
160. Regulation_of_CAPN13_on_ATG5_using_Proteolytic Processing (degradation): NonActive_ATG5 => Active_ATG5
   catalyst: Active_CAPN13
161. Regulation_of_CAPN14_on_ATG5_using_Proteolytic Processing (degradation): NonActive_ATG5 => Active_ATG5
   catalyst: Active_CAPN14
162. Regulation_of_RPS6KA1_on_RPTOR_using_Phosphorylation (phosphorylation): NonActive_RPTOR => Active_RPTOR
   catalyst: Active_RPS6KA1
163. Regulation_of_RPS6KA3_on_RPTOR_using_Phosphorylation (phosphorylation): NonActive_RPTOR => Active_RPTOR
   catalyst: Active_RPS6KA3
164. Regulation_of_RPS6KA1_on_DAPK1_using_Phosphorylation (phosphorylation): NonActive_DAPK1 => Active_DAPK1
   inhibitor: Active_RPS6KA1
165. Regulation_of_RPS6KA3_on_DAPK1_using_Phosphorylation (phosphorylation): NonActive_DAPK1 => Active_DAPK1
   inhibitor: Active_RPS6KA3
166. Regulation_of_RPS6KA1_on_TSC2_using_Phosphorylation (phosphorylation): NonActive_TSC2 => Active_TSC2
   inhibitor: Active_RPS6KA1
167. Regulation_of_RPS6KA3_on_TSC2_using_Phosphorylation (phosphorylation): NonActive_TSC2 => Active_TSC2
   inhibitor: Active_RPS6KA3
168. Regulation_of_RAF1_on_MAP2K1_using_Phosphorylation (phosphorylation): NonActive_MAP2K1 => Active_MAP2K1
   catalyst: Active_RAF1
169. Regulation_of_RAF1_on_MAP2K2_using_Phosphorylation (phosphorylation): NonActive_MAP2K2 => Active_MAP2K2
   catalyst: Active_RAF1
170. Regulation_of_MYL12A_on_myosin II_using_Other: NonActive_myosin II => Active_myosin II
   catalyst: Active_MYL12A
171. Regulation_of_MYL5_on_myosin II_using_Other: NonActive_myosin II => Active_myosin II
   catalyst: Active_MYL5
172. Regulation_of_MYL10_on_myosin II_using_Other: NonActive_myosin II => Active_myosin II
   catalyst: Active_MYL10
173. Regulation_of_MYL12B_on_myosin II_using_Other: NonActive_myosin II => Active_myosin II
   catalyst: Active_MYL12B
174. Regulation_of_MYL7_on_myosin II_using_Other: NonActive_myosin II => Active_myosin II
   catalyst: Active_MYL7
175. Regulation_of_CASP3_on_BECN1_using_Proteolytic Processing (degradation): NonActive_BECN1 => Active_BECN1
   inhibitor: Active_CASP3
176. Regulation_of_CASP6_on_BECN1_using_Proteolytic Processing (degradation): NonActive_BECN1 => Active_BECN1
   inhibitor: Active_CASP6
177. Regulation_of_CASP7_on_BECN1_using_Proteolytic Processing (degradation): NonActive_BECN1 => Active_BECN1
   inhibitor: Active_CASP7
178. Regulation_of_DAPK3_on_MYL12A_using_Phosphorylation (phosphorylation): NonActive_MYL12A => Active_MYL12A
   catalyst: Active_DAPK3
179. Regulation_of_DAPK3_on_MYL5_using_Phosphorylation (phosphorylation): NonActive_MYL5 => Active_MYL5
   catalyst: Active_DAPK3
180. Regulation_of_DAPK3_on_MYL10_using_Phosphorylation (phosphorylation): NonActive_MYL10 => Active_MYL10
   catalyst: Active_DAPK3
181. Regulation_of_DAPK3_on_MYL12B_using_Phosphorylation (phosphorylation): NonActive_MYL12B => Active_MYL12B
   catalyst: Active_DAPK3
182. Regulation_of_DAPK3_on_MYL7_using_Phosphorylation (phosphorylation): NonActive_MYL7 => Active_MYL7
   catalyst: Active_DAPK3
183. Regulation_of_MAPK1_on_RPTOR_using_Phosphorylation (phosphorylation): NonActive_RPTOR => Active_RPTOR
   catalyst: Active_MAPK1
184. Regulation_of_MAPK3_on_RPTOR_using_Phosphorylation (phosphorylation): NonActive_RPTOR => Active_RPTOR
   catalyst: Active_MAPK3
185. Regulation_of_MAPK4_on_RPTOR_using_Phosphorylation (phosphorylation): NonActive_RPTOR => Active_RPTOR
   catalyst: Active_MAPK4
186. Regulation_of_MAPK6_on_RPTOR_using_Phosphorylation (phosphorylation): NonActive_RPTOR => Active_RPTOR
   catalyst: Active_MAPK6
187. Regulation_of_MAPK7_on_RPTOR_using_Phosphorylation (phosphorylation): NonActive_RPTOR => Active_RPTOR
   catalyst: Active_MAPK7
188. Regulation_of_MAPK1_on_RPS6KA1_using_Phosphorylation (phosphorylation): NonActive_RPS6KA1 => Active_RPS6KA1
   catalyst: Active_MAPK1
189. Regulation_of_MAPK1_on_RPS6KA3_using_Phosphorylation (phosphorylation): NonActive_RPS6KA3 => Active_RPS6KA3
   catalyst: Active_MAPK1
190. Regulation_of_MAPK3_on_RPS6KA1_using_Phosphorylation (phosphorylation): NonActive_RPS6KA1 => Active_RPS6KA1
   catalyst: Active_MAPK3
191. Regulation_of_MAPK3_on_RPS6KA3_using_Phosphorylation (phosphorylation): NonActive_RPS6KA3 => Active_RPS6KA3
   catalyst: Active_MAPK3
192. Regulation_of_MAPK4_on_RPS6KA1_using_Phosphorylation (phosphorylation): NonActive_RPS6KA1 => Active_RPS6KA1
   catalyst: Active_MAPK4
193. Regulation_of_MAPK4_on_RPS6KA3_using_Phosphorylation (phosphorylation): NonActive_RPS6KA3 => Active_RPS6KA3
   catalyst: Active_MAPK4
194. Regulation_of_MAPK6_on_RPS6KA1_using_Phosphorylation (phosphorylation): NonActive_RPS6KA1 => Active_RPS6KA1
   catalyst: Active_MAPK6
195. Regulation_of_MAPK6_on_RPS6KA3_using_Phosphorylation (phosphorylation): NonActive_RPS6KA3 => Active_RPS6KA3
   catalyst: Active_MAPK6
196. Regulation_of_MAPK7_on_RPS6KA1_using_Phosphorylation (phosphorylation): NonActive_RPS6KA1 => Active_RPS6KA1
   catalyst: Active_MAPK7
197. Regulation_of_MAPK7_on_RPS6KA3_using_Phosphorylation (phosphorylation): NonActive_RPS6KA3 => Active_RPS6KA3
   catalyst: Active_MAPK7
198. Regulation_of_MAP2K1_on_MAPK1_using_Phosphorylation (phosphorylation): NonActive_MAPK1 => Active_MAPK1
   catalyst: Active_MAP2K1
199. Regulation_of_MAP2K1_on_MAPK3_using_Phosphorylation (phosphorylation): NonActive_MAPK3 => Active_MAPK3
   catalyst: Active_MAP2K1
200. Regulation_of_MAP2K1_on_MAPK4_using_Phosphorylation (phosphorylation): NonActive_MAPK4 => Active_MAPK4
   catalyst: Active_MAP2K1
201. Regulation_of_MAP2K1_on_MAPK6_using_Phosphorylation (phosphorylation): NonActive_MAPK6 => Active_MAPK6
   catalyst: Active_MAP2K1
202. Regulation_of_MAP2K1_on_MAPK7_using_Phosphorylation (phosphorylation): NonActive_MAPK7 => Active_MAPK7
   catalyst: Active_MAP2K1
203. Regulation_of_MAP2K2_on_MAPK1_using_Phosphorylation (phosphorylation): NonActive_MAPK1 => Active_MAPK1
   catalyst: Active_MAP2K2
204. Regulation_of_MAP2K2_on_MAPK3_using_Phosphorylation (phosphorylation): NonActive_MAPK3 => Active_MAPK3
   catalyst: Active_MAP2K2
205. Regulation_of_MAP2K2_on_MAPK4_using_Phosphorylation (phosphorylation): NonActive_MAPK4 => Active_MAPK4
   catalyst: Active_MAP2K2
206. Regulation_of_MAP2K2_on_MAPK6_using_Phosphorylation (phosphorylation): NonActive_MAPK6 => Active_MAPK6
   catalyst: Active_MAP2K2
207. Regulation_of_MAP2K2_on_MAPK7_using_Phosphorylation (phosphorylation): NonActive_MAPK7 => Active_MAPK7
   catalyst: Active_MAP2K2
208. Regulation_of_ATG4B_on_GABARAPL1_using_mRNA stability (translation): mRNA_GABARAPL1 => NonActive_GABARAPL1
   catalyst: Active_ATG4B